LMCD1: innate immunity interactions
Curated in InnateDB. Organism: Homo sapiens.

APP physically associates with LMCD1 (physical association). protein array, PMID 21832049